flncb (ZFIN:ZDB-GENE-041008-175)
Organism: Danio rerio
Type: Gene Ontology causal activity model

Annotated activities:
- flncb acts causally upstream of or within heart development [mutant phenotype: PMID 28008423]
- flncb acts causally upstream of or within sarcomere organization [mutant phenotype: PMID 28008423]
- flncb acts causally upstream of or within cilium assembly [genetic interaction: PMID 22121117]
- flncb acts causally upstream of or within muscle cell cellular homeostasis [genetic interaction: PMID 22706277]
- flncb acts causally upstream of or within locomotory behavior [mutant phenotype: PMID 25866181]
Other statements:
- flncb has no recorded location [no data found: GO_REF:0000015]